Selenocysteinyl-tRNA(Sec) biosynthesis in Escherichia coli (strain ATCC 8739 / DSM 1576 / NBRC 3972 / NCIMB 8545 / WDCM 00012 / Crooks)

Class: Aminoacyl-tRNA biosynthesis

Sub-pathway: L-seryl-tRNA(Sec) from L-serine and tRNA(Sec)
Step 1 of 1: Serine--tRNA ligase, gene serS (EcolC_2703), UniProt B1IWN0, EC 6.1.1.11
  tRNA(Ser) + L-serine + ATP = L-seryl-tRNA(Ser) + AMP + diphosphate + H(+) [RHEA:12292]
  tRNA(Sec) + L-serine + ATP = L-seryl-tRNA(Sec) + AMP + diphosphate + H(+) [RHEA:42580]
  Location: Cytoplasm
  Evidence for the pathway: by sequence model

Sub-pathway: selenocysteinyl-tRNA(Sec) from L-seryl-tRNA(Sec) (bacterial route)
Step 1 of 1: L-seryl-tRNA(Sec) selenium transferase, gene selA (EcolC_0122), UniProt B1IZK2, EC 2.9.1.1
  L-seryl-tRNA(Sec) + selenophosphate + H(+) = L-selenocysteinyl-tRNA(Sec) + phosphate [RHEA:22728]
  Cofactors: pyridoxal 5'-phosphate
  Location: Cytoplasm
  Function: Converts seryl-tRNA(Sec) to selenocysteinyl-tRNA(Sec) required for selenoprotein biosynthesis.
  Evidence for the pathway: by sequence model
